Serinc5, serine incorporator 5 (Rattus norvegicus)
==================================================

Lipid-related gene in the LIPID MAPS Proteome Database (LMP012927). Gene ID 170907. UniProt Q63175.

Synonyms: Tpo1;
Alternate names: serine incorporator 5; developmentally regulated protein TPO1;
Map Location: 2q12
Summary: contains cysteine-rich, zinc-finger-like motifs; may play a role in myelin biogenesis [RGD, Feb 2006]
Function: Enhances the incorporation of serine into phosphatidylserine and sphingolipids. May play a role in providing serine molecules for the formation of myelin glycosphingolipids in oligodendrocytes. {ECO:0000269 PubMed:16120614, ECO:0000269 PubMed:9326262}.
Induction: Up-regulated during the differentiation of oligodendrocyte lineage cells and during brain development at the time of myelination. Down-regulated in the hippocampal CA fields and dentate gyrus by seizures. {ECO:0000269 PubMed:16120614, ECO:0000269 PubMed:9326262}.
Similarity: Belongs to the TDE1 family
Subcellular Location: Endoplasmic reticulum membrane {ECO:0000250}; Multi-pass membrane protein .
Tissue Specificity: Brain. Expressed at high levels in the white matter and the oligodendroglial cells of the brain. Expressed at low levels in the liver. {ECO:0000269 PubMed:16120614, ECO:0000269 PubMed:9326262}.
GO function: L-serine transmembrane transporter activity (ISS)
GO process: L-serine transport (ISS); myelination (IEP); phosphatidylserine metabolic process (IDA); phospholipid biosynthetic process (IEA); positive regulation of transferase activity (IDA); sphingolipid metabolic process (ISS)
GO component: endoplasmic reticulum (IEA); integral component of membrane (IEA); plasma membrane (ISS)
Domains: Serinc5; Serine incorporator/TMS membrane protein